EEF1A1P24 (Homo sapiens): relations recorded in Comparative Toxicogenomics Database

EEF1A1P24 is affected by chloropicrin [PMID 26352163].